Pathway figure: Role of the RAS and the hexosamine biosynthetic pathways in DCM
Paper: Contribution of Impaired Insulin Signaling to the Pathogenesis of Diabetic Cardiomyopathy. Mònica Zamora, et al. Int J Mol Sci. 2019 Jun;20(11):2833. PMC6600234, Figure 4

Caption: Role of the RAS and the hexosamine biosynthetic pathways in DCM. High intracellular glucose levels promote the activation of the hexosamine biosynthetic pathway, leading to the O-GlcNAcylation of key proteins related to the cardiac contractile function or involved in calcium homeostasis. In addition, high glucose levels directly stimulate the production of angiotensinogen II, leading to the activation of RAS in cardiomyocytes and cell death. AGEs and ROS promote the synthesis of the ATR1, further enhancing RAS activation.
